Increase, Oxidative Stress leads to Abnormal expression of NO
Key event relationship 3279, AOP-Wiki
Upstream event: Increase, Oxidative Stress
Downstream event: Abnormal expression of NO

Part of:
- Demethylation of PPAR promotor leading to vascular disrupting effects (AOP 510)